B4GALT6 (Homo sapiens): relations recorded in Recon X
Pathway Commons derived these pairs by rule from the database's reactions. Any PMIDs belong to those reactions, and may not test the pair.

B4GALT6 catalyses a step that follows the step catalysed by CERT1 [PMID 11172001, 12803919, 14685229, 15596449, 15907394]; SLC35A2 [PMID 7930586, 8889805, 9010752, 9399569, 9562625, 11172001 and 1 more].
B4GALT6 catalyses a step that precedes the step catalysed by ENTPD4 [PMID 7930586, 9556635, 10393803, 10858452, 11172001]; GAL3ST1 [PMID 7930586, 9030544].
B4GALT6 controls consumption of D-glucosyl-N-acylsphingosine [PMID 11172001]; N-acyl-beta-D-galactosylsphingosine [PMID 7930586]; UDP-D-galactose(2-) [PMID 7930586, 11172001].
B4GALT6 controls production of Digalactosylceramide [PMID 7930586]; UDP(3-) [PMID 1714903, 7930586, 9435216, 9597550, 10320813, 11172001 and 6 more]; beta-D-galactosyl-(1->4)-beta-D-glucosyl-(1<->1)-N-acylsphingosine [PMID 10320813, 11172001, 23882130, 24498430, 33673027].